Particulate Matter (part 9 of 12)
Rattus norvegicus, Comparative Toxicogenomics Database, MeSH D052638

- [Air Pollutants results in increased abundance of Particulate Matter] which results in decreased expression of SEMA3D mRNA (PMID 28106813)
- [Oxygen deficiency co-treated with Blood Glucose deficiency co-treated with Particulate Matter] results in increased expression of SEMA4A mRNA (PMID 33729688)
- [Oxygen deficiency co-treated with Blood Glucose deficiency co-treated with Particulate Matter] results in increased expression of SEMA6B mRNA (PMID 33729688)
- [Air Pollutants results in increased abundance of Particulate Matter] which results in decreased expression of SERPINA3N mRNA (PMID 28106813)
- [Oxygen deficiency co-treated with Blood Glucose deficiency co-treated with Particulate Matter] results in increased expression of SERPINB10 mRNA (PMID 33729688)
- [Air Pollutants results in increased abundance of Particulate Matter] which results in decreased expression of SERPINB11 mRNA (PMID 33194559)
- [Air Pollutants results in increased abundance of Particulate Matter] which results in decreased expression of SERPINB1A mRNA (PMID 33194559)
- [Air Pollutants results in increased abundance of Particulate Matter] which results in increased expression of SERPINE1 mRNA (PMID 25119738)
- [Oxygen deficiency co-treated with Blood Glucose deficiency co-treated with Particulate Matter] results in increased expression of SERPINE1 mRNA (PMID 33729688)
- Particulate Matter analog inhibits the reaction [TGFB1 protein results in increased expression of SERPINE1] (PMID 16180011)
- Particulate Matter analog inhibits the reaction [TNF protein results in increased expression of SERPINE1] (PMID 16180011)
- [Oxygen deficiency co-treated with Blood Glucose deficiency co-treated with Particulate Matter] results in decreased expression of SERPING1 mRNA (PMID 33729688)
- [Oxygen deficiency co-treated with Blood Glucose deficiency co-treated with Particulate Matter] results in decreased expression of SERPINI1 mRNA (PMID 33729688)
- [Oxygen deficiency co-treated with Blood Glucose deficiency co-treated with Particulate Matter] results in increased expression of SESN2 mRNA (PMID 33729688)
- [Air Pollutants results in increased abundance of Particulate Matter] which results in decreased expression of SETBP1 mRNA (PMID 28106813)
- [Oxygen deficiency co-treated with Blood Glucose deficiency co-treated with Particulate Matter] results in decreased expression of SFRP2 mRNA (PMID 33729688)
- [Air Pollutants results in increased abundance of Particulate Matter] which results in decreased expression of SFTPC protein (PMID 34852269)
- [Oxygen deficiency co-treated with Blood Glucose deficiency co-treated with Particulate Matter] affects the expression of SGMS2 mRNA (PMID 33729688)
- [Oxygen deficiency co-treated with Blood Glucose deficiency co-treated with Particulate Matter] results in increased expression of SH2B2 mRNA (PMID 33729688)
- [Oxygen deficiency co-treated with Blood Glucose deficiency co-treated with Particulate Matter] results in increased expression of SH2D5 mRNA (PMID 33729688)
- [Oxygen deficiency co-treated with Blood Glucose deficiency co-treated with Particulate Matter] results in increased expression of SH3BGRL mRNA (PMID 33729688)
- [Air Pollutants results in increased abundance of Particulate Matter] which results in decreased expression of SH3D21 mRNA (PMID 28106813)
- [Air Pollutants results in increased abundance of Particulate Matter] which results in increased expression of SH3RF2 mRNA (PMID 28106813)
- [Oxygen deficiency co-treated with Blood Glucose deficiency co-treated with Particulate Matter] results in decreased expression of SH3RF3 mRNA (PMID 33729688)
- [dan-shen root extract co-treated with Andrographis paniculata extract] inhibits the reaction [[Oxygen deficiency co-treated with Blood Glucose deficiency co-treated with Particulate Matter] results in decreased expression of SHCBP1 mRNA] (PMID 33729688)
- [Oxygen deficiency co-treated with Blood Glucose deficiency co-treated with Particulate Matter] results in decreased expression of SHCBP1 mRNA (PMID 33729688)
- [Air Pollutants results in increased abundance of Particulate Matter] which results in decreased expression of SHISA2 mRNA (PMID 28106813)
- [dan-shen root extract co-treated with Andrographis paniculata extract] inhibits the reaction [[Oxygen deficiency co-treated with Blood Glucose deficiency co-treated with Particulate Matter] results in decreased expression of SIGLEC1 mRNA] (PMID 33729688)
- [Oxygen deficiency co-treated with Blood Glucose deficiency co-treated with Particulate Matter] results in decreased expression of SIGLEC1 mRNA (PMID 33729688)
- [Oxygen deficiency co-treated with Blood Glucose deficiency co-treated with Particulate Matter] results in increased expression of SIGLEC5 mRNA (PMID 33729688)
- [Air Pollutants results in increased abundance of Particulate Matter] which results in decreased expression of SIRPB3 mRNA (PMID 28106813)
- [Air Pollutants co-treated with Particulate Matter deficiency] results in decreased phosphorylation of SIRT1 protein (PMID 34852269)
- [Air Pollutants results in increased abundance of Particulate Matter] which results in decreased phosphorylation of SIRT1 protein (PMID 34852269)
- [Air Pollutants results in increased abundance of Particulate Matter] which results in decreased expression of SLC10A6 mRNA (PMID 28106813)
- [Air Pollutants results in increased abundance of Particulate Matter] which results in decreased expression of SLC16A12 mRNA (PMID 28106813)
- [Oxygen deficiency co-treated with Blood Glucose deficiency co-treated with Particulate Matter] results in increased expression of SLC16A3 mRNA (PMID 33729688)
- [Oxygen deficiency co-treated with Blood Glucose deficiency co-treated with Particulate Matter] results in increased expression of SLC1A1 mRNA (PMID 33729688)
- [Oxygen deficiency co-treated with Blood Glucose deficiency co-treated with Particulate Matter] results in increased expression of SLC1A5 mRNA (PMID 33729688)
- [Ovalbumin affects the susceptibility to Particulate Matter] which results in decreased expression of SLC22A23 mRNA (PMID 19176365)
- [Oxygen deficiency co-treated with Blood Glucose deficiency co-treated with Particulate Matter] results in increased expression of SLC23A2 mRNA (PMID 33729688)
- [Particulate Matter co-treated with Ovalbumin] results in decreased expression of SLC24A4 mRNA (PMID 19176365)
- [Oxygen deficiency co-treated with Blood Glucose deficiency co-treated with Particulate Matter] results in increased expression of SLC25A36 mRNA (PMID 33729688)
- [Air Pollutants results in increased abundance of Particulate Matter] which results in increased expression of SLC26A4 mRNA (PMID 28106813)
- [Air Pollutants results in increased abundance of Particulate Matter] which affects the expression of SLC2A1 protein (PMID 30807911)
- [Air Pollutants results in increased abundance of Particulate Matter] which results in increased expression of SLC2A1 mRNA (PMID 30807911)
- [Oxygen deficiency co-treated with Blood Glucose deficiency co-treated with Particulate Matter] results in increased expression of SLC2A1 mRNA (PMID 33729688)
- [Oxygen deficiency co-treated with Blood Glucose deficiency co-treated with Particulate Matter] results in decreased expression of SLC2A12 mRNA (PMID 33729688)
- [Oxygen deficiency co-treated with Blood Glucose deficiency co-treated with Particulate Matter] results in increased expression of SLC2A3 mRNA (PMID 33729688)
- [Particulate Matter co-treated with Ovalbumin] results in increased expression of SLC34A1 mRNA (PMID 19176365)
- [Air Pollutants results in increased abundance of Particulate Matter] which results in decreased expression of SLC36A1 mRNA (PMID 28106813)
- [Air Pollutants results in increased abundance of Particulate Matter] which results in decreased expression of SLC38A7 mRNA (PMID 28106813)
- [Air Pollutants results in increased abundance of Particulate Matter] which results in decreased expression of SLC39A5 mRNA (PMID 28106813)
- [Oxygen deficiency co-treated with Blood Glucose deficiency co-treated with Particulate Matter] results in increased expression of SLC43A2 mRNA (PMID 33729688)
- [Air Pollutants results in increased abundance of Particulate Matter] which results in decreased expression of SLC4A1 mRNA (PMID 28106813)
- [Oxygen deficiency co-treated with Blood Glucose deficiency co-treated with Particulate Matter] results in decreased expression of SLC4A1 mRNA (PMID 33729688)
- [Air Pollutants results in increased abundance of Particulate Matter] which results in increased expression of SLC5A5 mRNA (PMID 28106813)
- [[Vehicle Emissions results in increased abundance of Air Pollutants] which results in increased abundance of Particulate Matter] which results in decreased expression of SLC6A15 mRNA (PMID 35867597)
- [Particulate Matter co-treated with Volatile Organic Compounds] results in decreased expression of SLC6A3 mRNA (PMID 25265048)
- [Oxygen deficiency co-treated with Blood Glucose deficiency co-treated with Particulate Matter] results in decreased expression of SLC6A8 mRNA (PMID 33729688)
- [Oxygen deficiency co-treated with Blood Glucose deficiency co-treated with Particulate Matter] results in increased expression of SLC7A1 mRNA (PMID 33729688)
- [Air Pollutants results in increased abundance of Particulate Matter] which results in increased expression of SLC7A11 mRNA (PMID 28106813)
- [Oxygen deficiency co-treated with Blood Glucose deficiency co-treated with Particulate Matter] results in increased expression of SLC7A11 mRNA (PMID 33729688)
- [Air Pollutants results in increased abundance of Particulate Matter] which results in decreased expression of SLC7A2 mRNA (PMID 28106813)
- [Oxygen deficiency co-treated with Blood Glucose deficiency co-treated with Particulate Matter] results in increased expression of SLC7A5 mRNA (PMID 33729688)
- [Oxygen deficiency co-treated with Blood Glucose deficiency co-treated with Particulate Matter] results in increased expression of SLC7A8 mRNA (PMID 33729688)
- [Oxygen deficiency co-treated with Blood Glucose deficiency co-treated with Particulate Matter] results in decreased expression of SLFN5 mRNA (PMID 33729688)
- [Air Pollutants results in increased abundance of Particulate Matter] which results in increased expression of SLN mRNA (PMID 28106813)
- [Oxygen deficiency co-treated with Blood Glucose deficiency co-treated with Particulate Matter] results in decreased expression of SLN mRNA (PMID 33729688)
- [Oxygen deficiency co-treated with Blood Glucose deficiency co-treated with Particulate Matter] results in increased expression of SLPI mRNA (PMID 33729688)
- [Oxygen deficiency co-treated with Blood Glucose deficiency co-treated with Particulate Matter] results in increased expression of SMAD9 mRNA (PMID 33729688)
- [Oxygen deficiency co-treated with Blood Glucose deficiency co-treated with Particulate Matter] results in decreased expression of SMCO1 mRNA (PMID 33729688)
- [Oxygen deficiency co-treated with Blood Glucose deficiency co-treated with Particulate Matter] results in increased expression of SMOX mRNA (PMID 33729688)
- [Air Pollutants results in increased abundance of Particulate Matter] which results in increased expression of SMPX mRNA (PMID 28106813)
- [Air Pollutants results in increased abundance of Particulate Matter] which results in increased expression of SNX3 mRNA (PMID 28106813)
- [Oxygen deficiency co-treated with Blood Glucose deficiency co-treated with Particulate Matter] results in increased expression of SOCS3 mRNA (PMID 33729688)
- [Oxygen deficiency co-treated with Blood Glucose deficiency co-treated with Particulate Matter] results in decreased expression of SORD mRNA (PMID 33729688)
- [Oxygen deficiency co-treated with Blood Glucose deficiency co-treated with Particulate Matter] results in decreased expression of SP100 mRNA (PMID 33729688)
- [dan-shen root extract co-treated with Andrographis paniculata extract] inhibits the reaction [[Oxygen deficiency co-treated with Blood Glucose deficiency co-treated with Particulate Matter] results in decreased expression of SP110 mRNA] (PMID 33729688)
- [Oxygen deficiency co-treated with Blood Glucose deficiency co-treated with Particulate Matter] results in decreased expression of SP110 mRNA (PMID 33729688)
- [Oxygen deficiency co-treated with Blood Glucose deficiency co-treated with Particulate Matter] results in decreased expression of SPATS2L mRNA (PMID 33729688)
- [Air Pollutants results in increased abundance of Particulate Matter] which results in decreased expression of SPP1 mRNA (PMID 28106813)
- [Vehicle Emissions results in increased abundance of Particulate Matter] which results in increased expression of SPP1 protein (PMID 30692026)
- [Air Pollutants results in increased abundance of Particulate Matter] which results in decreased expression of SPRED2 mRNA (PMID 28106813)
- [Oxygen deficiency co-treated with Blood Glucose deficiency co-treated with Particulate Matter] results in increased expression of SPRED3 mRNA (PMID 33729688)
- [Oxygen deficiency co-treated with Blood Glucose deficiency co-treated with Particulate Matter] results in increased expression of SPRR1A mRNA (PMID 33729688)
- [Oxygen deficiency co-treated with Blood Glucose deficiency co-treated with Particulate Matter] results in increased expression of SPRY4 mRNA (PMID 33729688)
- [Oxygen deficiency co-treated with Blood Glucose deficiency co-treated with Particulate Matter] results in decreased expression of SPTA1 mRNA (PMID 33729688)
- [Air Pollutants results in increased abundance of Particulate Matter] which results in decreased expression of SPTB mRNA (PMID 28106813)
- Sirolimus inhibits the reaction [Particulate Matter results in increased expression of SQSTM1 protein] (PMID 38237716)
- [Ovalbumin affects the susceptibility to Particulate Matter] which results in decreased expression of SRD5A1 mRNA (PMID 19176365)
- [Oxygen deficiency co-treated with Blood Glucose deficiency co-treated with Particulate Matter] results in decreased expression of SRRM4 mRNA (PMID 33729688)
- [Oxygen deficiency co-treated with Blood Glucose deficiency co-treated with Particulate Matter] results in decreased expression of SSC5D mRNA (PMID 33729688)
- [Oxygen deficiency co-treated with Blood Glucose deficiency co-treated with Particulate Matter] results in decreased expression of SSPN mRNA (PMID 33729688)
- [Air Pollutants results in increased abundance of Particulate Matter] which results in increased expression of SSPO mRNA (PMID 28106813)
- [dan-shen root extract co-treated with Andrographis paniculata extract] inhibits the reaction [[Oxygen deficiency co-treated with Blood Glucose deficiency co-treated with Particulate Matter] results in decreased expression of STAT1 mRNA] (PMID 33729688)
- [Oxygen deficiency co-treated with Blood Glucose deficiency co-treated with Particulate Matter] results in decreased expression of STAT1 mRNA (PMID 33729688)
- [dan-shen root extract co-treated with Andrographis paniculata extract] inhibits the reaction [[Oxygen deficiency co-treated with Blood Glucose deficiency co-treated with Particulate Matter] results in decreased expression of STAT2 mRNA] (PMID 33729688)
- [Oxygen deficiency co-treated with Blood Glucose deficiency co-treated with Particulate Matter] results in decreased expression of STAT2 mRNA (PMID 33729688)
- [Oxygen deficiency co-treated with Blood Glucose deficiency co-treated with Particulate Matter] results in increased expression of STC1 mRNA (PMID 33729688)
- [dan-shen root extract co-treated with Andrographis paniculata extract] inhibits the reaction [[Oxygen deficiency co-treated with Blood Glucose deficiency co-treated with Particulate Matter] results in decreased expression of STK35 mRNA] (PMID 33729688)
- [Oxygen deficiency co-treated with Blood Glucose deficiency co-treated with Particulate Matter] results in decreased expression of STK35 mRNA (PMID 33729688)
- [Air Pollutants results in increased abundance of Particulate Matter] which results in decreased expression of SUSD2 mRNA (PMID 28106813)
- [Oxygen deficiency co-treated with Blood Glucose deficiency co-treated with Particulate Matter] results in increased expression of SYT12 mRNA (PMID 33729688)
- [Oxygen deficiency co-treated with Blood Glucose deficiency co-treated with Particulate Matter] results in decreased expression of SYT14 mRNA (PMID 33729688)
- [Oxygen deficiency co-treated with Blood Glucose deficiency co-treated with Particulate Matter] results in decreased expression of TACC1 mRNA (PMID 33729688)
- [Oxygen deficiency co-treated with Blood Glucose deficiency co-treated with Particulate Matter] results in increased expression of TANC2 mRNA (PMID 33729688)
- [Oxygen deficiency co-treated with Blood Glucose deficiency co-treated with Particulate Matter] results in decreased expression of TAPBP mRNA (PMID 33729688)
- [Oxygen deficiency co-treated with Blood Glucose deficiency co-treated with Particulate Matter] results in increased expression of TARM1 mRNA (PMID 33729688)
- [Air Pollutants results in increased abundance of Particulate Matter] which results in decreased expression of TBX18 mRNA (PMID 28106813)
- [Air Pollutants results in increased abundance of Particulate Matter] which results in decreased expression of TBXA2R mRNA (PMID 28106813)
- [Oxygen deficiency co-treated with Blood Glucose deficiency co-treated with Particulate Matter] results in increased expression of TBXAS1 mRNA (PMID 33729688)
- [Oxygen deficiency co-treated with Blood Glucose deficiency co-treated with Particulate Matter] results in decreased expression of TCAIM mRNA (PMID 33729688)
- [dan-shen root extract co-treated with Andrographis paniculata extract] inhibits the reaction [[Oxygen deficiency co-treated with Blood Glucose deficiency co-treated with Particulate Matter] results in decreased expression of TCEAL7 mRNA] (PMID 33729688)
- [Oxygen deficiency co-treated with Blood Glucose deficiency co-treated with Particulate Matter] results in decreased expression of TCEAL7 mRNA (PMID 33729688)
- [Air Pollutants results in increased abundance of Particulate Matter] which results in increased expression of TCF19 mRNA (PMID 28106813)
- [Oxygen deficiency co-treated with Blood Glucose deficiency co-treated with Particulate Matter] results in decreased expression of TEF mRNA (PMID 33729688)
- [Air Pollutants results in increased abundance of Particulate Matter] which results in increased expression of TEKT3 mRNA (PMID 28106813)
- [Oxygen deficiency co-treated with Blood Glucose deficiency co-treated with Particulate Matter] results in decreased expression of TENM3 mRNA (PMID 33729688)
- [Oxygen deficiency co-treated with Blood Glucose deficiency co-treated with Particulate Matter] results in increased expression of TES mRNA (PMID 33729688)
- [Oxygen deficiency co-treated with Blood Glucose deficiency co-treated with Particulate Matter] results in increased expression of TFPI2 mRNA (PMID 33729688)
- SN50 peptide inhibits the reaction [Particulate Matter results in increased expression of TGFB1 mRNA] (PMID 12649123)
- [Sulfur Dioxide co-treated with Particulate Matter] results in decreased expression of TGFB1 mRNA (PMID 28565962)
- [Sulfur Dioxide co-treated with Particulate Matter] results in decreased expression of TGFB1 protein (PMID 28565962)
- tetramethylthiourea inhibits the reaction [Particulate Matter results in increased expression of TGFB1 mRNA] (PMID 12649123)
- [Oxygen deficiency co-treated with Blood Glucose deficiency co-treated with Particulate Matter] results in increased expression of TGFB2 mRNA (PMID 33729688)
- [Ovalbumin affects the susceptibility to Particulate Matter] which results in increased expression of TGFB3 mRNA (PMID 19176365)
- [Particulate Matter co-treated with Ovalbumin] results in increased expression of TGFB3 mRNA (PMID 19176365)
- [Oxygen deficiency co-treated with Blood Glucose deficiency co-treated with Particulate Matter] results in increased expression of TGIF1 mRNA (PMID 33729688)
- Acetylcysteine inhibits the reaction [Particulate Matter analog results in decreased activity of TGM1 protein] (PMID 15541757)
- Acetylcysteine inhibits the reaction [Particulate Matter analog results in decreased activity of TGM2 protein] (PMID 15541757)
- [Particulate Matter co-treated with Volatile Organic Compounds] affects the expression of TH mRNA (PMID 25265048)
- [Oxygen deficiency co-treated with Blood Glucose deficiency co-treated with Particulate Matter] results in increased expression of THBS1 mRNA (PMID 33729688)
- [Air Pollutants results in increased abundance of Particulate Matter] which results in increased expression of THNSL2 mRNA (PMID 28106813)
- [Air Pollutants results in increased abundance of Particulate Matter] which results in decreased expression of THSD4 mRNA (PMID 28106813)
- [Oxygen deficiency co-treated with Blood Glucose deficiency co-treated with Particulate Matter] results in increased expression of TIAM1 mRNA (PMID 33729688)
- [Oxygen deficiency co-treated with Blood Glucose deficiency co-treated with Particulate Matter] results in increased expression of TIMP1 mRNA (PMID 33729688)
- [[Dietary Fats co-treated with Cholecalciferol] affects the susceptibility to Particulate Matter] which affects the expression of TIMP2 mRNA (PMID 39671242)
- [[Dietary Fats co-treated with Cholecalciferol] affects the susceptibility to Particulate Matter] which affects the expression of TIMP2 protein (PMID 39671242)
- [Ovalbumin affects the susceptibility to Particulate Matter] which results in decreased expression of TLCD4 mRNA (PMID 19176365)
- [Oxygen deficiency co-treated with Blood Glucose deficiency co-treated with Particulate Matter] results in increased expression of TLR13 mRNA (PMID 33729688)
- [Oxygen deficiency co-treated with Blood Glucose deficiency co-treated with Particulate Matter] results in increased expression of TLR2 mRNA (PMID 33729688)
- robinin inhibits the reaction [Particulate Matter results in increased expression of TLR2 mRNA] (PMID 38777097)
- [Oxygen deficiency co-treated with Blood Glucose deficiency co-treated with Particulate Matter] results in decreased expression of TLR3 mRNA (PMID 33729688)
- robinin inhibits the reaction [Particulate Matter results in increased expression of TLR4 mRNA] (PMID 38777097)
- [Air Pollutants results in increased abundance of Particulate Matter] which results in decreased expression of TLR8 mRNA (PMID 28106813)
- [Air Pollutants results in increased abundance of Particulate Matter] which results in increased expression of TMC5 mRNA (PMID 28106813)
- [Air Pollutants results in increased abundance of Particulate Matter] which results in increased expression of TMEM138 mRNA (PMID 28106813)
- [Oxygen deficiency co-treated with Blood Glucose deficiency co-treated with Particulate Matter] results in increased expression of TMEM151A mRNA (PMID 33729688)
- [Oxygen deficiency co-treated with Blood Glucose deficiency co-treated with Particulate Matter] results in increased expression of TMEM154 mRNA (PMID 33729688)
- [Oxygen deficiency co-treated with Blood Glucose deficiency co-treated with Particulate Matter] results in increased expression of TMEM156 mRNA (PMID 33729688)
- [Ovalbumin affects the susceptibility to Particulate Matter] which results in decreased expression of TMEM163 mRNA (PMID 19176365)
- [Particulate Matter co-treated with Ovalbumin] results in decreased expression of TMEM163 mRNA (PMID 19176365)
- [Air Pollutants results in increased abundance of Particulate Matter] which results in increased expression of TMEM182 mRNA (PMID 28106813)
- [Oxygen deficiency co-treated with Blood Glucose deficiency co-treated with Particulate Matter] results in decreased expression of TMEM196 mRNA (PMID 33729688)
- [Air Pollutants results in increased abundance of Particulate Matter] which results in increased expression of TMEM263 mRNA (PMID 28106813)
- [Air Pollutants results in increased abundance of Particulate Matter] which results in decreased expression of TMEM37 mRNA (PMID 28106813)
- [Air Pollutants results in increased abundance of Particulate Matter] which results in decreased expression of TMEM86B mRNA (PMID 28106813)
- [dan-shen root extract co-treated with Andrographis paniculata extract] inhibits the reaction [[Oxygen deficiency co-treated with Blood Glucose deficiency co-treated with Particulate Matter] results in decreased expression of TMPRSS2 mRNA] (PMID 33729688)
- [Oxygen deficiency co-treated with Blood Glucose deficiency co-treated with Particulate Matter] results in decreased expression of TMPRSS2 mRNA (PMID 33729688)
- [Air Pollutants results in increased abundance of Particulate Matter] which results in decreased expression of TMTC2 mRNA (PMID 28106813)
- 2-chloro-5-nitrobenzanilide promotes the reaction [Particulate Matter results in increased expression of TNF protein] (PMID 24192212)
- Acetylcysteine inhibits the reaction [Particulate Matter results in increased expression of TNF protein] (PMID 35285579)
- [Air Pollutants results in increased abundance of [Particulate Matter co-treated with Ozone]] which results in increased expression of TNF mRNA (PMID 36423397)
- [Air Pollutants results in increased abundance of Particulate Matter] which results in increased expression of TNF mRNA (PMID 25119738, 28106813)
- [Air Pollutants results in increased abundance of Particulate Matter] which results in increased expression of TNF protein (PMID 25119738)
- [Air Pollutants results in increased abundance of Particulate Matter] which results in increased secretion of TNF protein (PMID 39019094)
- alpha-Linolenic Acid inhibits the reaction [Cholesterol promotes the reaction [Particulate Matter results in increased expression of TNF protein]] (PMID 30672636)
- alpha-Linolenic Acid inhibits the reaction [Particulate Matter promotes the reaction [[Cholesterol, Dietary co-treated with NG-Nitroarginine Methyl Ester] results in increased expression of TNF mRNA]] (PMID 29423081)
- alpha-Linolenic Acid inhibits the reaction [Particulate Matter promotes the reaction [[Cholesterol, Dietary co-treated with NG-Nitroarginine Methyl Ester] results in increased expression of TNF protein]] (PMID 29423081)
- [Cholesterol co-treated with Particulate Matter] results in increased expression of TNF mRNA (PMID 30672636)
- Cholesterol promotes the reaction [Particulate Matter results in increased expression of TNF protein] (PMID 30672636)
- diphenyldiselenide inhibits the reaction [[Vehicle Emissions results in increased abundance of Particulate Matter] which results in increased expression of TNF mRNA] (PMID 36174737)
- diphenyleneiodonium inhibits the reaction [Particulate Matter results in increased expression of TNF protein] (PMID 18474546)
- hydroxysafflor yellow A inhibits the reaction [2-chloro-5-nitrobenzanilide promotes the reaction [Particulate Matter results in increased expression of TNF protein]] (PMID 24192212)
- hydroxysafflor yellow A inhibits the reaction [Particulate Matter results in increased expression of TNF protein] (PMID 24192212)
- [Ozone co-treated with Particulate Matter] results in increased expression of TNF protein (PMID 24136897)
- [Particulate Matter co-treated with Lipopolysaccharides] results in increased expression of TNF protein (PMID 35285579)
- [Particulate Matter co-treated with Ozone] promotes the reaction [Fructose results in increased expression of TNF mRNA] (PMID 23968387)
- Particulate Matter inhibits the reaction [alpha-Linolenic Acid inhibits the reaction [[Cholesterol, Dietary co-treated with NG-Nitroarginine Methyl Ester] results in increased expression of TNF protein]] (PMID 29423081)
- Particulate Matter promotes the reaction [[Cholesterol, Dietary co-treated with NG-Nitroarginine Methyl Ester] results in increased expression of TNF mRNA] (PMID 29423081)
- Particulate Matter promotes the reaction [[Cholesterol, Dietary co-treated with NG-Nitroarginine Methyl Ester] results in increased expression of TNF protein] (PMID 29423081)
- Particulate Matter promotes the reaction [Fructose results in increased expression of TNF mRNA] (PMID 23968387)
- peiminine inhibits the reaction [Particulate Matter results in increased expression of TNF protein] (PMID 36898572)
- Polymyxin B inhibits the reaction [Particulate Matter results in increased expression of TNF] (PMID 8886760)
- pyrazolanthrone inhibits the reaction [Particulate Matter results in increased expression of TNF mRNA] (PMID 31199065)
- SB 203580 inhibits the reaction [Particulate Matter results in increased expression of TNF mRNA] (PMID 31199065)
- [Sulfur Dioxide co-treated with Particulate Matter] results in increased expression of TNF mRNA (PMID 28565962)
- [Sulfur Dioxide co-treated with Particulate Matter] results in increased expression of TNF protein (PMID 28565962)
- [U 0126 co-treated with [Air Pollutants results in increased abundance of Particulate Matter]] results in increased secretion of TNF protein (PMID 39019094)
- undecan-2-one inhibits the reaction [Particulate Matter results in increased expression of TNF protein] (PMID 35285579)
- [[Vehicle Emissions results in increased abundance of Air Pollutants] which results in increased abundance of Particulate Matter] which results in increased expression of TNF mRNA (PMID 35867597)
- [[Vehicle Emissions results in increased abundance of Air Pollutants] which results in increased abundance of Particulate Matter] which results in increased expression of TNF protein (PMID 35867597)
- [Vehicle Emissions results in increased abundance of Particulate Matter] which results in increased expression of TNF mRNA (PMID 36174737)
